# ATP:cob(II)alamin Cobeta-adenosyltransferase
KEGG reaction R12183

[Equation]
2 ATP + 2 Cob(II)alamin + [Reduced NADPH---hemoprotein reductase] <=> 2 Triphosphate + 2 Cobamide coenzyme + [Oxidized NADPH---hemoprotein reductase]

[Compounds]
  ATP (C00002, C10H16N5O13P3)
  Cobamide coenzyme (C00194, C72H100CoN18O17P)
  Triphosphate (C00536, H5P3O10)
  Cob(II)alamin (C00541, C62H88CoN13O14P)
  [Reduced NADPH---hemoprotein reductase] (C03024)
  [Oxidized NADPH---hemoprotein reductase] (C03161)

[Enzymes]
  corrinoid adenosyltransferase (EC 2.5.1.17)
